Pathway figure: NFKB signalling pathway leading to the expression of genes encoding inducible nitric oxide synthase (iNOS), interleukin-6 and adhesion molecules (i
Paper: Implications of Oxidative Stress in the Pathophysiological Pathways of Heart Failure. Andrea D’Amato, et al. Int J Mol Sci. 2025 Jun;26(11). PMC12155190, F1
Automatic matches of the figure's words to Homo sapiens gene names (unchecked): RELA, ICAM1, VCAM1

Caption: NF-κB signalling pathway leading to the expression of genes encoding inducible nitric oxide synthase (iNOS), interleukin-6 and adhesion molecules (i.e., ICAM-1 and VCAM-1), immune receptors and cytokines (i.e., interleukin-1 and TNF). TNF-α: tumour necrosis factor α; IL-1: interleukin-1; TLR: toll-like receptor; NEMO: NF-κB essential modulator; IkB: inhibitor kappa B; IKK: IkB-kinases; NF-κB: nuclear factor kappa-light-chain-enhancer of activated B cells; iNOS: inducible nitric oxide synthase; ICAM1: intercellular adhesion molecule-1; VCAM1: vascular cell adhesion molecule-1; P: phosphate
